1,2-dibromoethane degradation in Mycobacterium sp. (strain GP1)

Class: Xenobiotic degradation

Member: Haloalkane dehalogenase, gene dhaAF, UniProt Q9ZER0, EC 3.8.1.5
  1-haloalkane + H2O = a halide anion + a primary alcohol + H(+) [RHEA:19081]
